dehydroglyasperin C
Homo sapiens, Comparative Toxicogenomics Database, MeSH C548688

Dehydroglyasperin C results in decreased expression of protein:
- CCND1, CDK2, CDK4 (PMID 23298457)

Dehydroglyasperin C binds to protein:
- PPARG (PMID 14608046)

Interactions in context:
- dehydroglyasperin C inhibits the reaction [PDGFB protein results in increased phosphorylation of AKT1 protein] (PMID 23298457)
- dehydroglyasperin C inhibits the reaction [PDGFB protein results in increased phosphorylation of MAPK1 protein] (PMID 23298457)
- dehydroglyasperin C inhibits the reaction [PDGFB protein results in increased phosphorylation of MAPK3 protein] (PMID 23298457)
- dehydroglyasperin C inhibits the reaction [PDGFB protein results in increased phosphorylation of PDGFRB protein] (PMID 23298457)
- dehydroglyasperin C inhibits the reaction [PDGFB protein results in increased phosphorylation of PLCG1 protein] (PMID 23298457)
